SynGO synapse annotation of Dnm1
Organism: Mus musculus
Type: Gene Ontology causal activity model
Rationale: The authors use dynamin 1 knock out (KO) mice, dynamin 3 KO mice and dynamin 1/3 double KO mice. Using cultured cortical neurons with vGlut1-pHlourin, they demonstrate in fig 4B that fluorescence recovery after stimulation, which is indicative of synaptic vesicle (SV) endocytosis is decreased in dynamin 1 KO mice, is not effected in dynamin 3 KO mice, but is dramatically reduced in dynamin 1/3 double KO mice. Thus, dynamin 1 and 3, which together account for the overwhelming majority of brain dynamin, cooperate in supporting optimal rates of synaptic vesicle endocytosis. Experimental description: From the abstract, "Although lack of dynamin 3 does not produce an overt phenotype in mice, it worsens the dynamin 1 KO phenotype, leading to perinatal lethality and a more severe defect in activity-dependent synaptic vesicle endocytosis".

Annotated activities:
1. activity of Dnm1 [cell-based assay, genetically encoded fluorescent electrophysiology assay, knockout: PMID 21689597]
   part of: synaptic vesicle endocytosis (occurs in neocortex) [PMID 21689597]

Gene products: Dnm1